A KEGG organism pathway
Organism: Homo sapiens (human) (Eukaryotes > Animals > Mammals > Primates)

[Interactions and regulation]
* DLL3/DLL1/DLL4 activates NOTCH3.
* NOTCH3 activates the complex of MAML3/MAML2/MAML1 + RBPJL/RBPJ and the complex of NFKB1 + RELA.
* The complex of NFKB1 + RELA induces expression of IFNG.
* The complex of MAML3/MAML2/MAML1 + RBPJL/RBPJ induces expression of TBX21.
* IFNG activates IFNGR1/IFNGR2.
* IFNGR1/IFNGR2 activates STAT1.
* IFNGR1/IFNGR2 binds JAK1/JAK2.
* STAT1 induces expression of TBX21, IFNG and IL12RB1/IL12RB2.
* IL12A/IL12B activates IL12RB1/IL12RB2.
* IL12RB1/IL12RB2 activates STAT4.
* IL12RB1/IL12RB2 binds JAK2 and TYK2.
* STAT4 induces expression of TBX21, IFNG and IL12RB1/IL12RB2.
* CD4 binds LCK.
* LCK activates ZAP70.
* ZAP70 activates LAT.
* LAT activates PLCG1.
* PLCG1 activates D-myo-Inositol 1,4,5-trisphosphate and Diacylglycerol.
* Diacylglycerol activates PRKCQ.
* PRKCQ indirectly activates CHUK/IKBKB/IKBKG.
* CHUK/IKBKB/IKBKG phosphorylates NFKBIA/NFKBIB/NFKBIE.
* Calcium cation activates PPP3CA group (PPP3CA, PPP3CB, PPP3CC, PPP3R1, PPP3R2).
* PPP3CA group activates NFATC1/NFATC2/NFATC3 by dephosphorylation.
* NFATC1/NFATC2/NFATC3 induces expression of TBX21, IFNG, IL12RB1/IL12RB2, GATA3, IL2RA, IL4R, IL4, IL2, IL5 and IL13.
* HLA-DMA group (HLA-DMA, HLA-DMB, HLA-DOA, HLA-DOB, HLA-DPA1, HLA-DPB1, HLA-DQA1, HLA-DQA2, HLA-DQB1, HLA-DRA, HLA-DRB1, HLA-DRB3, HLA-DRB4, HLA-DRB5) activates CD247.
* CD247 binds ZAP70.
* MAPK1/MAPK3 activates FOS by phosphorylation.
* FOS induces expression of TBX21, IFNG, IL12RB1/IL12RB2, GATA3, IL2RA, IL4R, IL4, IL2, IL5 and IL13.
* NFKB1/RELA dissociates from NFKBIA/NFKBIB/NFKBIE.
* NFKB1/RELA induces expression of TBX21, IFNG, IL12RB1/IL12RB2, GATA3, IL2RA, IL4R, IL4, IL2, IL5 and IL13.
* IL2 activates IL2RA/IL2RB/IL2RG.
* IL2RA/IL2RB/IL2RG activates STAT5A/STAT5B.
* IL2RA/IL2RB/IL2RG binds JAK1/JAK3.
* STAT5A/STAT5B induces expression of GATA3, IL2RA, IL4R, IL4 and IL2.
* MAPK14 group (MAPK14, MAPK11, MAPK13, MAPK12) activates JUN by phosphorylation.
* JUN induces expression of TBX21, IFNG, IL12RB1/IL12RB2, GATA3, IL2RA, IL4R, IL4, IL2, IL5 and IL13.
* MAPK8/MAPK9/MAPK10 activates JUN by phosphorylation.
* IL4 activates IL4R.
* IL4R activates STAT6.
* IL4R binds JAK1/JAK3.
* STAT6 induces expression of GATA3, IL2RA, IL4R, IL4 and IL2.
* GATA3 induces expression of GATA3, IL2RA, IL4R, IL4, IL2, IL5, IL13 and MAF.
* GATA3 inhibits TBX21.
* GATA3 represses expression of IL12RB1/IL12RB2.
* TBX21 induces expression of IFNG and IL12RB1/IL12RB2.
* TBX21 represses expression of GATA3 and IL4.
* TBX21 binds RUNX3.
* JAG1/JAG2 activates NOTCH1/NOTCH2.
* NOTCH1/NOTCH2 activates the complex of MAML3/MAML2/MAML1 + RBPJL/RBPJ.
* The complex of MAML3/MAML2/MAML1 + RBPJL/RBPJ induces expression of GATA3 and IL4.
* MAF induces expression of IL2RA, IL4R and IL4.

[Genes]
* DLL3 (10683): delta like canonical Notch ligand 3 [K06051]
* RBPJL (11317): recombination signal binding protein for immunoglobulin kappa J region like [K06053]
* CHUK (1147): component of inhibitor of nuclear factor kappa B kinase complex [K04467; EC 2.7.11.10]
* MAPK14 (1432): mitogen-activated protein kinase 14 [K04441; EC 2.7.11.24]
* JAG1 (182): jagged canonical Notch ligand 1 [K06052]
* FOS (2353): Fos proto-oncogene, AP-1 transcription factor subunit [K04379]
* GATA3 (2625): GATA binding protein 3 [K17895]
* LAT (27040): linker for activation of T cells [K07362]
* DLL1 (28514): delta like canonical Notch ligand 1 [K06051]
* TBX21 (30009): T-box transcription factor 21 [K10166]
* HLA-DMA (3108): major histocompatibility complex, class II, DM alpha [K06752]
* HLA-DMB (3109): major histocompatibility complex, class II, DM beta [K06752]
* HLA-DOA (3111): major histocompatibility complex, class II, DO alpha [K06752]
* HLA-DOB (3112): major histocompatibility complex, class II, DO beta [K06752]
* HLA-DPA1 (3113): major histocompatibility complex, class II, DP alpha 1 [K06752]
* HLA-DPB1 (3115): major histocompatibility complex, class II, DP beta 1 [K06752]
* HLA-DQA1 (3117): major histocompatibility complex, class II, DQ alpha 1 [K06752]
* HLA-DQA2 (3118): major histocompatibility complex, class II, DQ alpha 2 [K06752]
* HLA-DQB1 (3119): major histocompatibility complex, class II, DQ beta 1 [K06752]
* HLA-DQB2 (3120): major histocompatibility complex, class II, DQ beta 2 [K06752]
* HLA-DRA (3122): major histocompatibility complex, class II, DR alpha [K06752]
* HLA-DRB1 (3123): major histocompatibility complex, class II, DR beta 1 [K06752]
* HLA-DRB3 (3125): major histocompatibility complex, class II, DR beta 3 [K06752]
* HLA-DRB4 (3126): major histocompatibility complex, class II, DR beta 4 [K06752]
* HLA-DRB5 (3127): major histocompatibility complex, class II, DR beta 5 [K06752]
* IFNG (3458): interferon gamma [K04687]
* IFNGR1 (3459): interferon gamma receptor 1 [K05132]
* IFNGR2 (3460): interferon gamma receptor 2 [K05133]
* RBPJ (3516): recombination signal binding protein for immunoglobulin kappa J region [K06053]
* IKBKB (3551): inhibitor of nuclear factor kappa B kinase subunit beta [K07209; EC 2.7.11.10]
* IL2 (3558): interleukin 2 [K05429]
* IL2RA (3559): interleukin 2 receptor subunit alpha [K05068]
* IL2RB (3560): interleukin 2 receptor subunit beta [K05069]
* IL2RG (3561): interleukin 2 receptor subunit gamma [K05070]
* IL4 (3565): interleukin 4 [K05430]
* IL4R (3566): interleukin 4 receptor [K05071]
* IL5 (3567): interleukin 5 [K05428]
* IL12A (3592): interleukin 12A [K05406]
* IL12B (3593): interleukin 12B [K05425]
* IL12RB1 (3594): interleukin 12 receptor subunit beta 1 [K05063]
* IL12RB2 (3595): interleukin 12 receptor subunit beta 2 [K05064]
* IL13 (3596): interleukin 13 [K05435]
* JAG2 (3714): jagged canonical Notch ligand 2 [K06052, K21635]
* JAK1 (3716): Janus kinase 1 [K11217; EC 2.7.10.2]
* JAK2 (3717): Janus kinase 2 [K04447; EC 2.7.10.2]
* JAK3 (3718): Janus kinase 3 [K11218; EC 2.7.10.2]
* JUN (3725): Jun proto-oncogene, AP-1 transcription factor subunit [K04448]
* LCK (3932): LCK proto-oncogene, Src family tyrosine kinase [K05856; EC 2.7.10.2]
* MAF (4094): MAF bZIP transcription factor [K09035]
* NFATC1 (4772): nuclear factor of activated T cells 1 [K04446]
* NFATC2 (4773): nuclear factor of activated T cells 2 [K04446, K17332]
* NFATC3 (4775): nuclear factor of activated T cells 3 [K04446, K17333]
* NFKB1 (4790): nuclear factor kappa B subunit 1 [K02580]
* NFKBIA (4792): NFKB inhibitor alpha [K04734]
* NFKBIB (4793): NFKB inhibitor beta [K02581]
* NFKBIE (4794): NFKB inhibitor epsilon [K05872]
* NOTCH1 (4851): notch receptor 1 [K02599]
* NOTCH2 (4853): notch receptor 2 [K02599, K20994]
* NOTCH3 (4854): notch receptor 3 [K02599, K20995]
* PLCG1 (5335): phospholipase C gamma 1 [K01116; EC 3.1.4.11]
* DLL4 (54567): delta like canonical Notch ligand 4 [K06051]
* PPP3CA (5530): protein phosphatase 3 catalytic subunit alpha [K04348; EC 3.1.3.16]
* PPP3CB (5532): protein phosphatase 3 catalytic subunit beta [K04348; EC 3.1.3.16]
* PPP3CC (5533): protein phosphatase 3 catalytic subunit gamma [K04348; EC 3.1.3.16]
* PPP3R1 (5534): protein phosphatase 3 regulatory subunit B, alpha [K06268]
* PPP3R2 (5535): protein phosphatase 3 regulatory subunit B, beta [K06268]
* MAML3 (55534): mastermind like transcriptional coactivator 3 [K06061]
* PRKCQ (5588): protein kinase C theta [K18052; EC 2.7.11.13]
* MAPK1 (5594): mitogen-activated protein kinase 1 [K04371; EC 2.7.11.24]
* MAPK3 (5595): mitogen-activated protein kinase 3 [K04371; EC 2.7.11.24]
* MAPK8 (5599): mitogen-activated protein kinase 8 [K04440; EC 2.7.11.24]
* MAPK11 (5600): mitogen-activated protein kinase 11 [K04441; EC 2.7.11.24]
* MAPK9 (5601): mitogen-activated protein kinase 9 [K04440; EC 2.7.11.24]
* MAPK10 (5602): mitogen-activated protein kinase 10 [K04440; EC 2.7.11.24]
* MAPK13 (5603): mitogen-activated protein kinase 13 [K04441; EC 2.7.11.24]
* RELA (5970): RELA proto-oncogene, NF-kB subunit [K04735]
* MAPK12 (6300): mitogen-activated protein kinase 12 [K04441; EC 2.7.11.24]
* STAT1 (6772): signal transducer and activator of transcription 1 [K11220]
* STAT4 (6775): signal transducer and activator of transcription 4 [K11222]
* STAT5A (6776): signal transducer and activator of transcription 5A [K11223]
* STAT5B (6777): signal transducer and activator of transcription 5B [K11224]
* STAT6 (6778): signal transducer and activator of transcription 6 [K11225]
* TYK2 (7297): tyrosine kinase 2 [K11219; EC 2.7.10.2]
* ZAP70 (7535): zeta chain of T cell receptor associated protein kinase 70 [K07360; EC 2.7.10.2]
* MAML2 (84441): mastermind like transcriptional coactivator 2 [K06061]
* IKBKG (8517): inhibitor of nuclear factor kappa B kinase regulatory subunit gamma [K07210]
* RUNX3 (864): RUNX family transcription factor 3 [K09279]
* CD3D (915): CD3 delta subunit of T-cell receptor complex [K06450]
* CD3E (916): CD3 epsilon subunit of T-cell receptor complex [K06451]
* CD3G (917): CD3 gamma subunit of T-cell receptor complex [K06452]
* CD247 (919): CD247 molecule [K06453]
* CD4 (920): CD4 molecule [K06454]
* MAML1 (9794): mastermind like transcriptional coactivator 1 [K06061]

[Compounds on the reference map, across all species]
Calcium cation; Diacylglycerol; D-myo-Inositol 1,4,5-trisphosphate

This pathway is Th1 and Th2 cell differentiation - Homo sapiens (human).
KEGG pathway hsa04658
Class: Organismal Systems > Immune system

Immunity to different classes of microorganisms is orchestrated by separate lineages of effector T helper (TH)-cells, which differentiate from naive CD4+ precursor cells in response to cues provided by antigen presenting cells (APC) and include T helper type 1 (Th1) and Th2. Th1 cells are characterized by the transcription factor T-bet and signal transducer and activator of transcription (STAT) 4, and the production of IFN-gamma. These cells stimulate strong cell-mediated immune responses, particularly against intracellular pathogens. On the other hand, transcription factors like GATA-3 and STAT6 drive the generation of Th2 cells that produce IL-4, IL-5 and IL-13 and are necessary for inducing the humoral response to combat parasitic helminths (type 2 immunity) and isotype switching to IgG1 and IgE. The balance between Th1/Th2 subsets determines the susceptibility to disease states, where the improper development of Th2 cells can lead to allergy, while an overactive Th1 response can lead to autoimmunity.

[Drugs]
* Tacrolimus (USP/INN); Cyclosporine (USP); Mepolizumab (USAN/INN); Muromonab-CD3 (JAN/USAN/INN); Pimecrolimus (JAN/USAN/INN); Tacrolimus (INN); Teplizumab (USAN/INN); Voclosporin (JAN/USAN/INN); Anti-human thymocyte immunoglobulin, rabbit (JAN); Filgotinib (USAN/INN); Filgotinib hydrochloride (USAN); Rovalpituzumab tesirine (USAN/INN); Delgocitinib (JAN/USAN/INN); Filgotinib maleate (JAN/USAN); Rovalpituzumab (USAN); Abrocitinib (JAN/USAN); Brepocitinib (USAN); Brepocitinib tosylate (USAN); Deucravacitinib (JAN/USAN); Deuruxolitinib phosphate (USAN); Nezulcitinib (USAN); Acapatamab (USAN); Ivarmacitinib (USAN); Ivarmacitinib sulfate (USAN); Tarlatamab (USAN); Epcoritamab (USAN/INN); Avitotamig (USAN); Forimtamig (USAN/INN); Lomedeucitinib (USAN); Lepzacitinib (USAN); Zasocitinib (JAN/USAN/INN); Ompekimig (USAN); Frevecitinib (USAN/INN); Londamocitinib (USAN/INN); Londamocitinib xinafoate (USAN); Lunsekimig (USAN/INN); Tolododekin alfa (USAN); Envudeucitinib (USAN/INN); Envudeucitinib hydrochloride (USAN); Pasritamig (USAN/INN); Peluntamig (USAN/INN); Zocilurtatug (USAN); Gocatamig (USAN/INN); Ramantamig (USAN/INN)

[Related pathways]
* MAPK signaling pathway; Calcium signaling pathway; NF-kappa B signaling pathway; Notch signaling pathway; Cell adhesion molecule (CAM) interaction; JAK-STAT signaling pathway; T cell receptor signaling pathway

[References]
* Amsen D et al. How are T(H)1 and T(H)2 effector cells made? Curr Opin Immunol 21:153-60 (2009) doi:10.1016/j.coi.2009.03.010
* Knosp CA and Johnston JA. Regulation of CD4+ T-cell polarization by suppressor of cytokine signalling proteins. Immunology 135:101-11 (2012) doi:10.1111/j.1365-2567.2011.03520.x
* Dong C and Flavell RA. Control of T helper cell differentiation--in search of master genes. Sci STKE 2000:pe1 (2000) doi:10.1126/stke.2000.49.pe1
* O'Garra A and Arai N. The molecular basis of T helper 1 and T helper 2 cell differentiation. Trends Cell Biol 10:542-50 (2000) doi:10.1016/S0962-8924(00)01856-0
* Hong CC et al. Pretreatment levels of circulating Th1 and Th2 cytokines, and their ratios, are associated with ER-negative and triple negative breast cancers. Breast Cancer Res Treat 139:477-88 (2013) doi:10.1007/s10549-013-2549-3
* Kolls JK. CD4(+) T-cell subsets and host defense in the lung. Immunol Rev 252:156-63 (2013) doi:10.1111/imr.12030
* Zhu J and Paul WE. Peripheral CD4+ T-cell differentiation regulated by networks of cytokines and transcription factors. Immunol Rev 238:247-62 (2010) doi:10.1111/j.1600-065X.2010.00951.x
* Wilson CB et al. Epigenetic control of T-helper-cell differentiation. Nat Rev Immunol 9:91-105 (2009) doi:10.1038/nri2487
* Callard RE and Yates AJ. Immunology and mathematics: crossing the divide. Immunology 115:21-33 (2005) doi:10.1111/j.1365-2567.2005.02142.x
* Lazarevic V et al. T-bet: a bridge between innate and adaptive immunity. Nat Rev Immunol 13:777-89 (2013) doi:10.1038/nri3536
* Weigmann B and Neurath MF. T-bet and mucosal Th1 responses in the gastrointestinal tract. Gut 51:301-3 (2002) doi:10.1136/gut.51.3.301
* Adamson AS et al. The Current STATus of lymphocyte signaling: new roles for old players. Curr Opin Immunol 21:161-6 (2009) doi:10.1016/j.coi.2009.03.013
* Zhu J. Transcriptional regulation of Th2 cell differentiation. Immunol Cell Biol 88:244-9 (2010) doi:10.1038/icb.2009.114
* Zhu J. T helper 2 (Th2) cell differentiation, type 2 innate lymphoid cell (ILC2) development and regulation of interleukin-4 (IL-4) and IL-13 production. Cytokine 75:14-24 (2015) doi:10.1016/j.cyto.2015.05.010
* Ho IC et al. GATA3 and the T-cell lineage: essential functions before and after T-helper-2-cell differentiation. Nat Rev Immunol 9:125-35 (2009) doi:10.1038/nri2476
* Amsen D et al. The different faces of Notch in T-helper-cell differentiation. Nat Rev Immunol 9:116-24 (2009) doi:10.1038/nri2488
* Pahan K and Mondal S. Crosstalk between Nitric Oxide and T helper cells. J Clin Cell Immunol 3:e109 (2012)
* Schmidt A et al. Molecular mechanisms of treg-mediated T cell suppression. Front Immunol 3:51 (2012) doi:10.3389/fimmu.2012.00051
